MNXR179089: TRANS-RXNBWI-115630.ce.maizeexp.UDP-D-GALACTURONATE_UDP-D-GALACTURONATE

Reaction: UDP-alpha-D-galacturonate (MNXM1092) [side 1] = UDP-alpha-D-galacturonate (MNXM1092) [side 2]
Mass and charge balanced. Transport between compartments.
Compounds:
- UDP-alpha-D-galacturonate (MNXM1092; chebi:57635), C15H19N2O18P2, charge -3, SMILES O=C1C=CN([C@@H]2O[C@H](COP(=O)([O-])OP(=O)([O-])O[C@H]3O[C@H](C(=O)[O-])[C@H](O)[C@H](O)[C@H]3O)[C@@H](O)[C@H]2O)C(=O)N1

The same reaction in each source database:
- ModelSEED rxn29908 (TRANS-RXNBWI-115630.ce.maizeexp.UDP-D-GALACTURONATE_UDP-D-GALACTURONATE): UDPgalacturonate [outside] = UDPgalacturonate [inside]
- ModelSEED rxn31827 (TR_met1163_c_p): UDPgalacturonate [inside] = UDPgalacturonate [outside]
- ModelSEED rxn31831 (TRANS-RXNBWI-115630.cg.maizeexp.UDP-D-GALACTURONATE_UDP-D-GALACTURONATE): UDPgalacturonate [inside] = UDPgalacturonate [outside]
